Regulon: S15 regulon
Organism: Corynebacterium amycolatum SK46
Source: RegPrecise 3
Regulator type: RNA regulatory element
Size: 1 genes in 1 operons
Method: comparative genomics reconstruction; positions are relative to the first gene's start codon
Biological process: Ribosome biogenesis
Regulator family: RF00114
Regulog: S15 - Corynebacteriaceae

Regulated operons:
- rpsO. Element: ATGTGGACTGAAACA... at -49 (score 13.7). Genes: rpsO (CORAM0001_0816): 30S ribosomal protein S15.
